A compound

## Properties
- Formula: C18H30O3
- Exact mass: 294.2195
- Mol weight: 294.43

## Reactions
- this compound + H2O <=> Juvenile hormone I acid + Methanol (R10983, EC 3.1.1.59)

This compound is Juvenile hormone I.
KEGG compound C19613
Also called: Methyl (2E,6E,10R,11S)-10,11-epoxy-7-ethyl-3,11-dimethyl-2,6-tridecadienoate

## Cross-references
- CAS: 13804-51-8
- PubChem: 135626102
- ChEBI: 83641
